Candidate Homo sapiens genes, from OCR of the figure and alias matching: GPR35, DRD2, AHR, NLRP3, CD4, FOXP3, MTOR, IL10

Caption: The roles of microbial amino acid metabolites and receptors in IBD. Tryptophan is metabolized into kynurenic acid, indole and its derivatives by specific gut microbes, which influence IBD through multiple mechanisms: 1) acting on pregnane X receptor (PXR), aryl hydrocarbon receptor (AhR), dopamine receptor D2 (DRD2), or G protein-coupled receptor 35 (GPR35) in intestinal epithelial cells; (2) inhibiting the mTOR signaling pathway in T helper cell 17 (Th17) or activating AhR in T cells. Glutamate is catalyzed by several microbiota into gamma-aminobutyric acid (GABA), which alleviates intestinal barrier dysfunctions by activating GABA type A receptors (GABAARs) or inhibiting the AMPK pathway. Parabacteroides merdae and Clostridium sporogenes can metabolize branched-chain amino acids (BCAAs) to produce branched-chain fatty acids (BCFAs), which enhances Tregs activity or promoting sustained mTOR signaling in B cells, leading to protection from colitis. Arginine is metabolized by some bacteria to produce polyamines (e.g., putrescine, spermine, and spermidine), however, these polyamines have different effects on IBD. Histidine is catalyzed into histamine and imidazole propionate (ImP) by specific microbiota. The distinct roles of microbiota-derived histamine have been identified in mice with colitis. Several strains from the Lactobacillus, Enterococcus, and Providencia genera catalyze the conversion of Tyrosine into tyramine by tyrosine decarboxylase. Enterococcus-derived tyramine hijacks α2A-adrenergic receptor (ADRA2A) in intestinal stem cells to exacerbate colitis. This Figure was created by MedPeer (medpeer.cn)
Paper: Intestinal amino acid metabolic response and its roles in inflammatory bowel disease. Yuguo Niu, et al. Cell Commun Signal. 2026;24(NA). PMC12853750, F4
Pathway figure: Roles of microbial amino acid metabolites and receptors in IBD
